Organism: Burkholderia orbicola (strain AU 1054)

Sub-pathway: malonyl-CoA from acetyl-CoA
Step 1 of 1: Acetyl-coenzyme A carboxylase carboxyl transferase subunit alpha, gene accA (Bcen_6001), UniProt Q1BHN9, EC 2.1.3.15
  N(6)-carboxybiotinyl-L-lysyl-[protein] + acetyl-CoA = N(6)-biotinyl-L-lysyl-[protein] + malonyl-CoA [RHEA:54728]
  Location: Cytoplasm
  Evidence for the pathway: by sequence model
Step 1 of 1: Acetyl-coenzyme A carboxylase carboxyl transferase subunit beta, gene accD (Bcen_4406), UniProt Q1BM67, EC 2.1.3.15
  N(6)-carboxybiotinyl-L-lysyl-[protein] + acetyl-CoA = N(6)-biotinyl-L-lysyl-[protein] + malonyl-CoA [RHEA:54728]
  Cofactors: Zn(2+)
  Location: Cytoplasm
  Evidence for the pathway: by sequence model

Pathway: malonyl-CoA biosynthesis (lipid metabolism) in Burkholderia orbicola (strain AU 1054).
